Relations of Homo sapiens CDK11B in PhosphoSitePlus, through Pathway Commons

CDK11B controls phosphorylation of AR [PMID 11396978, 12015328, 15684382, 17325038, 17698582, 23321516 and 7 more]; EIF3F [PMID 12446680, 19245811].
CDK11B has its phosphorylation controlled by CDK11A [PMID 21078675]; CDK7 [PMID 15302935, 16327805, 16964243, 18220336, 18452278, 18669648 and 31 more]; CHEK2 [PMID 18220336, 18452278, 18669648, 18707149, 19276368, 19651622 and 27 more].